Pathway figure: Working Model of the Interplay of ssi2, sfd1, sfd2, and sfd4 in Defense Signaling in Arabidopsis.This model is a refinement of
Paper: Arabidopsis sfd Mutants Affect Plastidic Lipid Composition and Suppress Dwarfing, Cell Death, and the Enhanced Disease Resistance Phenotypes Resulting from the Deficiency of a Fatty Acid Desaturase. Ashis Nandi, et al. Plant Cell. 2003 Oct;15(10):2383-2398. PMC197303, F7

Caption: Working Model of the Interplay of ssi2, sfd1, sfd2, and sfd4 in Defense Signaling in Arabidopsis.This model is a refinement of . The sfd1, sfd2, and sfd4 mutant alleles suppress (−) the ssi2-conferred dwarfing, spontaneous development of lesions containing dead cells, NPR1-independent expression of PR1, and enhanced resistance to Psm. In addition, sfd1 and sfd4 also suppress the ssi2-conferred accumulation of high SA levels. However, SA application is ineffective in restoring PR1 expression in sfd1 ssi2 npr1, sfd2 ssi2 npr1, and sfd4 ssi2 npr1 plants, implicating the involvement of another ssi2-contributed factor in the activation of the NPR1-independent pathway leading to the expression of PR1 and enhanced resistance to Psm. The absence of SA accumulation in the ssi2 nahG and ssi2 eds5 plants does not ameliorate the ssi2-conferred cell death phenotype, suggesting that high levels of SA do not have a causal role in the cell death phenotype. The sfd2 ssi2 npr1 plants accumulate increased SA levels despite the lack of spontaneous cell death, suggesting that cell death is not the primary factor that promotes SA accumulation in the ssi2 mutant. Hence, ssi2-conferred cell death and SA accumulation are shown to be independent of each other. The sfd1 mutant alleles restore JA-inducible PDF1.2 expression in sfd1 ssi2 npr1 plants. sfd1 is shown to impinge on a step that is common to the activation of cell death, SA accumulation, the activation of the NPR1-independent defense pathway, and the repression of JA signaling in the ssi2 mutant. However, because sfd1 does not restore resistance to B. cinerea, despite restoring PDF1.2 expression in the sfd1 ssi2 npr1 plants, an additional ssi2-modulated mechanism is shown to suppress (−) the defense against B. cinerea. sfd4 does not restore JA-inducible PDF1.2 expression in sfd4 ssi2 npr1. Hence, sfd4 is shown to suppress (−) a step that is common to the activation of cell death and dwarfing, SA accumulation, and the activation of the NPR1-independent defense pathway. sfd2 is shown to interfere with (−) a step common to the activation of ssi2-conferred cell death and the activation of NPR1-independent signaling.
